Sco-GEM: flaviolin dimer and mompain biosynthesis
Organism: Streptomyces coelicolor A3(2)
5 reactions and 5 genes.
The model file names no subsystems; reactions are grouped by the subsystem or pathway that their identifiers have in BiGG, VMH, KEGG or MetaCyc, so a group may be only a fragment of its pathway.

reaction | equation | compartment | EC | gene rule | PMID
1,3,6,8-tetrahydroxynaphthalene synthase | 5 H+ + 5 Malonyl-CoA => 5 CO2 + 5 CoA + H2O + 1,3,6,8-naphthalenetetrol | cytoplasm | 2.3.1.233 | G_SCO1206 or G_SCO7671 | -
1,3,6,8-tetrahydroxynaphthalene monooxygenase (quinone-forming) | 1,3,6,8-naphthalenetetrol + O2 => flaviolin + H2O + H+ | cytoplasm | - | G_SCO1208 | -
3,3'-biflaviolin synthase | 2 flaviolin + H+ + NADPH + O2 => 3,3'-biflaviolin + 2 H2O + NADP+ | cytoplasm | 1.14.21.7 | G_SCO6998 or G_SCO1207 | -
3,8'-biflaviolin synthase | 2 flaviolin + H+ + NADPH + O2 => 3,8'-biflaviolin + 2 H2O + NADP+ | cytoplasm | 1.14.21.7 | G_SCO6998 or G_SCO1207 | -
flaviolin monooxygenase | flaviolin + H+ + NADH + O2 => H2O + mompain + NAD+ | cytoplasm | - | G_SCO1208 | -

Genes: G_SCO6998, G_SCO1207, G_SCO1208, G_SCO1206, G_SCO7671